Tetrahydrofolate interconversion in Nitrosomonas europaea (strain ATCC 19718 / CIP 103999 / KCTC 2705 / NBRC 14298)

Class: One-carbon metabolism

Member: Bifunctional protein FolD, gene folD (NE0362), UniProt Q82XC3, EC 1.5.1.5, 3.5.4.9
  (6R)-5,10-methylene-5,6,7,8-tetrahydrofolate + NADP(+) = (6R)-5,10-methenyltetrahydrofolate + NADPH [RHEA:22812]
  (6R)-5,10-methenyltetrahydrofolate + H2O = (6R)-10-formyltetrahydrofolate + H(+) [RHEA:23700]
  Evidence for the pathway: by sequence model
Member: Serine hydroxymethyltransferase, gene glyA (NE1433), UniProt Q82UP9, EC 2.1.2.1
  (6R)-5,10-methylene-5,6,7,8-tetrahydrofolate + glycine + H2O = (6S)-5,6,7,8-tetrahydrofolate + L-serine [RHEA:15481]
  Cofactors: pyridoxal 5'-phosphate
  Location: Cytoplasm
  Evidence for the pathway: by sequence model
